Reaction: Cholesterol + [Reduced NADPH---hemoprotein reductase] + Oxygen <=> 22-Hydroxycholesterol + [Oxidized NADPH---hemoprotein reductase] + H2O
KEGG reaction R12846

Equation:
Cholesterol + [Reduced NADPH---hemoprotein reductase] + Oxygen <=> 22-Hydroxycholesterol + [Oxidized NADPH---hemoprotein reductase] + H2O

Compounds:
H2O (C00001, H2O)
Oxygen (C00007, O2)
Cholesterol (C00187, C27H46O)
[Reduced NADPH---hemoprotein reductase] (C03024)
[Oxidized NADPH---hemoprotein reductase] (C03161)
22-Hydroxycholesterol (C22446, C27H46O2)

Pathways:
Biosynthesis of various alkaloids (map00996)

Enzymes:
(EC 1.14.14.-)

Orthologs:
cholesterol 22-hydroxylase (PGA2, CYP72A188, K25489)

Comment:
C22-hydroxylase
